Canonical pathway “Osteoarthritis Signaling” for Epi C vs
Anti-Inflammatory and Chondroprotective Effects of Vanillic Acid and Epimedin C in Human Osteoarthritic Chondrocytes. Reihane Ziadlou, et al. Biomolecules. 2020 Jun;10(6):932. PMC7356262, F8

The canonical pathway “Osteoarthritis Signaling” for Epi C vs. Ctr treatment group. This canonical pathway has been described as a critical regulatory element for the onset of osteoarthritis. Based on the activation z-score (p-value = 1.45 × 10−3, z-score = −1.213), the normal function of this pathway is reduced. Noteworthy is the downregulation of NF-κB (expected activation) and the upregulation of SOX9 (expected inhibition). Red fillings = “activated”, green fillings = “inhibited”, purple highlights = passed cut-offs, no highlight = did not pass cut-offs.

Text mining of the figure suggests these Homo sapiens genes: SMAD4, SP7, DLX5, HDAC3, SP1, RBPJ, HES1, MTF1, HMGB1, LRP1, TIMP3, MMP10, MMP9, MMP13, NAMPT
